TRNA-queuosine biosynthesis in Francisella tularensis subsp. holarctica (strain FTNF002-00 / FTA)

Class: tRNA modification

Member: S-adenosylmethionine:tRNA ribosyltransferase-isomerase, gene queA (FTA_0769), UniProt A7NB92, EC 2.4.99.17
  7-aminomethyl-7-carbaguanosine(34) in tRNA + S-adenosyl-L-methionine = epoxyqueuosine(34) in tRNA + adenine + L-methionine + 2 H(+) [RHEA:32155]
  Location: Cytoplasm
  Function: Transfers and isomerizes the ribose moiety from AdoMet to the 7-aminomethyl group of 7-deazaguanine (preQ1-tRNA) to give epoxyqueuosine (oQ-tRNA).
  Evidence for the pathway: by sequence model
Member: Queuine tRNA-ribosyltransferase, gene tgt (FTA_0893), UniProt A7NBL6, EC 2.4.2.29
  7-aminomethyl-7-carbaguanine + guanosine(34) in tRNA = 7-aminomethyl-7-carbaguanosine(34) in tRNA + guanine [RHEA:24104]
  Cofactors: Zn(2+)
  Function: Catalyzes the base-exchange of a guanine (G) residue with the queuine precursor 7-aminomethyl-7-deazaguanine (PreQ1) at position 34 (anticodon wobble position) in tRNAs with GU(N) anticodons (tRNA-Asp, -Asn, -His and -Tyr). Catalysis occurs through a double-displacement mechanism. The nucleophile active site attacks the C1' of nucleotide 34 to detach the guanine base from the RNA, forming a covalent enzyme-RNA intermediate. The proton acceptor active site deprotonates the incoming PreQ1, allowing a nucleophilic attack on the C1' of the ribose to form the product. After dissociation, two additional enzymatic reactions on the tRNA convert PreQ1 to queuine (Q), resulting in the hypermodified nucleoside queuosine (7-(((4,5-cis-dihydroxy-2-cyclopenten-1-yl)amino)methyl)-7-deazaguanosine).
  Evidence for the pathway: by sequence model
